RHEA:83367: 3-oxo-(9Z)-eicosenoyl-CoA + CoA = (7Z)-octadecenoyl-CoA + acetyl-CoA

Left side:
- 3-oxo-(9Z)-eicosenoyl-CoA [3-oxo-(9Z)-icos-9-enoyl-CoA(4−)]: CHEBI:232898; formula C41H66N7O18P3S, charge -4; SMILES CCCCCCCCCC/C=C\CCCCCC(=O)CC(=O)SCCNC(=O)CCNC(=O)[C@H](O)C(C)(C)COP(=O)([O-])OP(=O)([O-])OC[C@H]1O[C@@H](n2cnc3c(N)ncnc32)[C@H](O)[C@@H]1OP(=O)([O-])[O-]
- CoA [coenzyme A(4−)]: CHEBI:57287; formula C21H32N7O16P3S, charge -4; SMILES CC(C)(COP(=O)([O-])OP(=O)([O-])OC[C@H]1O[C@@H](n2cnc3c(N)ncnc32)[C@H](O)[C@@H]1OP(=O)([O-])[O-])[C@@H](O)C(=O)NCCC(=O)NCCS
Right side:
- (7Z)-octadecenoyl-CoA [(7Z)-octadecenoyl-CoA(4−)]: CHEBI:152050; formula C39H64N7O17P3S, charge -4; SMILES CCCCCCCCCC/C=C\CCCCCC(=O)SCCNC(=O)CCNC(=O)[C@H](O)C(C)(C)COP(=O)([O-])OP(=O)([O-])OC[C@H]1O[C@@H](n2cnc3c(N)ncnc32)[C@H](O)[C@@H]1OP(=O)([O-])[O-]
- acetyl-CoA [acetyl-CoA(4−)]: CHEBI:57288; formula C23H34N7O17P3S, charge -4; SMILES CC(=O)SCCNC(=O)CCNC(=O)[C@H](O)C(C)(C)COP(=O)([O-])OP(=O)([O-])OC[C@H]1O[C@@H](n2cnc3c(N)ncnc32)[C@H](O)[C@@H]1OP(=O)([O-])[O-]
Reaction SMILES (left to right): CCCCCCCCCC/C=C\CCCCCC(=O)CC(=O)SCCNC(=O)CCNC(=O)[C@H](O)C(C)(C)COP(=O)([O-])OP(=O)([O-])OC[C@H]1O[C@@H](N2C=NC3=C2N=CN=C3N)[C@H](O)[C@@H]1OP(=O)([O-])[O-].CC(C)(COP(=O)([O-])OP(=O)([O-])OC[C@H]1O[C@@H](N2C=NC3=C2N=CN=C3N)[C@H](O)[C@@H]1OP(=O)([O-])[O-])[C@@H](O)C(=O)NCCC(=O)NCCS>>CCCCCCCCCC/C=C\CCCCCC(=O)SCCNC(=O)CCNC(=O)[C@H](O)C(C)(C)COP(=O)([O-])OP(=O)([O-])OC[C@H]1O[C@@H](N2C=NC3=C2N=CN=C3N)[C@H](O)[C@@H]1OP(=O)([O-])[O-].CC(=O)SCCNC(=O)CCNC(=O)[C@H](O)C(C)(C)COP(=O)([O-])OP(=O)([O-])OC[C@H]1O[C@@H](N2C=NC3=C2N=CN=C3N)[C@H](O)[C@@H]1OP(=O)([O-])[O-]
Status: preliminary, chemically balanced.
Gene Ontology function: GO:0003988 acetyl-CoA C-acyltransferase activity
Comment: Inferred from experimental evidence in parent RHEA:78899.
Specific form of: a long-chain fatty acyl-CoA + acetyl-CoA = a long-chain 3-oxo-fatty acyl-CoA + CoA (RHEA:78899)

Enzymes curated in Swiss-Prot (11 proteins, 6 organisms):
- Bos taurus (Bovine): HADHB, Trifunctional enzyme subunit beta, mitochondrial (O46629; physiological direction left-to-right; by similarity)
- Homo sapiens (Human): ACAA1, 3-ketoacyl-CoA thiolase, peroxisomal (P09110; physiological direction left-to-right; curator inference; PMID:2882519); HADHB, Trifunctional enzyme subunit beta, mitochondrial (P55084; physiological direction left-to-right; curator inference; PMID:1550553, PMID:38372965)
- Macaca fascicularis (Crab-eating macaque) (Cynomolgus monkey): HADHB, Trifunctional enzyme subunit beta, mitochondrial (Q8HXX4; physiological direction left-to-right; by similarity)
- Mus musculus (Mouse): Acaa1b, 3-ketoacyl-CoA thiolase B, peroxisomal (Q8VCH0; physiological direction left-to-right; by similarity); Acaa1a, 3-ketoacyl-CoA thiolase A, peroxisomal (Q921H8; physiological direction left-to-right; by similarity); Hadhb, Trifunctional enzyme subunit beta, mitochondrial (Q99JY0; physiological direction left-to-right; by similarity)
- Pan troglodytes (Chimpanzee): HADHB, Trifunctional enzyme subunit beta, mitochondrial (Q5R1W7; physiological direction left-to-right; by similarity)
- Rattus norvegicus (Rat): Acaa1b, 3-ketoacyl-CoA thiolase B, peroxisomal (P07871; physiological direction left-to-right; by similarity); Acaa1a, 3-ketoacyl-CoA thiolase A, peroxisomal (P21775; physiological direction left-to-right; by similarity); Hadhb, Trifunctional enzyme subunit beta, mitochondrial (Q60587; physiological direction left-to-right; by similarity)

Literature: PMID:26474213
